MNXR199143: reaction in the MetaNetX namespace

Reaction: daidzein (MNXM1227) + 1,5-anhydro-D-erythro-hex-1-en-3-ulose (MNXM1379459) = puerarin (MNXM79688)
Not balanced or not checked.
Compounds:
- daidzein (MNXM1227; chebi:77764), C15H9O4, charge -1, SMILES O=C1C(C2=CC=C(O)C=C2)=COC2=C1C=CC([O-])=C2
- 1,5-anhydro-D-erythro-hex-1-en-3-ulose (MNXM1379459; chebi:195275), C6H8O5, charge 0, SMILES O=C1C(O)=CO[C@H](CO)[C@H]1O
- puerarin (MNXM79688; chebi:229573), C21H19O9, charge -1, SMILES O=C1C(C2=CC=C(O)C=C2)=COC2=C([C@@H]3O[C@H](CO)[C@@H](O)[C@H](O)[C@H]3O)C([O-])=CC=C12

The same reaction in each source database:
- KEGG R13053: Puerarin <=> Daidzein + 1,5-Anhydro-D-erythro-hex-1-en-3-ulose
